Curated chemical-gene interactions, Comparative Toxicogenomics Database
Organism: Rattus norvegicus

The compound results in increased expression of mRNA:
- Gclc, Hmox1 (PMID 30800665)

The compound results in increased expression of protein:
- Gclc, Hmox1 (PMID 30800665)

Interactions in context:
- the compound inhibits the reaction [Isoproterenol results in increased expression of ADAM17 mRNA] (PMID 37528096)
- the compound inhibits the reaction [Hydrogen Peroxide results in increased expression of AKT1 mRNA] (PMID 36518482)
- the compound inhibits the reaction [Hydrogen Peroxide results in increased expression of and results in increased phosphorylation of AKT1 protein] (PMID 36518482)
- the compound inhibits the reaction [Hydrogen Peroxide results in increased expression of GSK3B mRNA] (PMID 36518482)
- the compound inhibits the reaction [Hydrogen Peroxide results in increased expression of GSK3B protein] (PMID 36518482)
- the compound inhibits the reaction [Isoproterenol results in increased expression of MYH7 protein] (PMID 37528096)
- the compound inhibits the reaction [Isoproterenol results in increased expression of NOX4 mRNA] (PMID 37528096)
- the compound inhibits the reaction [Isoproterenol results in increased expression of NOX4 protein] (PMID 37528096)
- the compound inhibits the reaction [Isoproterenol results in increased expression of NPPA protein] (PMID 37528096)
- the compound inhibits the reaction [Isoproterenol results in increased expression of NPPB protein] (PMID 37528096)
- the compound inhibits the reaction [TGFB1 protein results in increased phosphorylation of and affects the localization of NR4A1 protein] (PMID 33995055)
- the compound inhibits the reaction [TGFB1 protein results in increased expression of and results in increased phosphorylation of SMAD2 protein] (PMID 33995055)
- the compound inhibits the reaction [TGFB1 protein results in increased phosphorylation of SMAD3 protein] (PMID 33995055)
- the compound inhibits the reaction [TGFB1 protein results in increased expression of SMAD4 protein] (PMID 33995055)
- the compound inhibits the reaction [TGFB1 protein results in increased expression of and results in increased phosphorylation of TGFBR1 protein] (PMID 33995055)
- the compound inhibits the reaction [TGFB1 protein results in increased expression of and results in increased phosphorylation of TGFBR2 protein] (PMID 33995055)
- the compound inhibits the reaction [Isoproterenol results in increased expression of TNF mRNA] (PMID 37528096)

Effects on cell and tissue processes:
- the compound inhibits the reaction [Isoproterenol results in increased histone H3 acetylation], in Myocytes, Cardiac, Cell Line (PMID 37528096)
- the compound inhibits the reaction [Hydrogen Peroxide results in increased negative regulation of glutathione peroxidase activity], in Myocytes, Cardiac, Cell Line (PMID 36518482)
- the compound inhibits the reaction [Hydrogen Peroxide results in increased positive regulation of apoptotic process], in Myocytes, Cardiac, Cell Line (PMID 36518482)
- the compound inhibits the reaction [TGFB1 protein results in increased positive regulation of fibroblast proliferation], in Heart, Fibroblasts, Cells, Cultured (PMID 33995055)
- the compound inhibits the reaction [Isoproterenol results in increased positive regulation of phosphorylation of RNA polymerase II C-terminal domain], in Myocytes, Cardiac, Cell Line (PMID 37528096)
- the compound inhibits the reaction [[Isoproterenol results in increased positive regulation of reactive oxygen species biosynthetic process] which results in increased abundance of Reactive Oxygen Species], in Myocytes, Cardiac, Cell Line (PMID 37528096)
- the compound inhibits the reaction [Hydrogen Peroxide affects regulation of superoxide dismutase activity], in Myocytes, Cardiac, Cell Line (PMID 36518482)

Compound: bellidifolin (MeSH C091291)
